# pckA

Organism: Bacillus subtilis 168
Source: DBTBS 4.1

Genes
Genes Synonyms Direction Genome position Function COG ID
pckA ppc + 3129530..3131113 COG1866C

Operon evidence: Genome analysis; upstream and downstream genes are on the opposite strand
Reference: Lapidus A, et al. (1997), Genbank AF008220

Promoters

Binding factor Regulation Location Absolute position Binding seq.(cis-element) Experimental evidence
YqzB Negative -51:+12 3129440..3129502 AAAACAATAAATAGTATAGACTATTTGAAAATATATGTTATACTAATTCACAATTAGCAAAAC Servant P, et al. (2005): RG DB GS FT
SigA Promoter -59:+15 3129432..3129505 ACACACAAAAAACAATAAATAGTATAGACTATTTGAAAATATATGTTATACTAATTCACAATTAGCAAAACACA Servant P, et al. (2005): PE

Terminator

Terminator sequence Absolute position Position from stop codon Free energy [kcal/mol] Downstream of
CAAAAGCCAAGAGCAATTATGCTCTTGGCTTGTTTTAATTGACG
     >>>>>>>>>>    <<<<<<<<<<
3131123..3131146
10..33
-19.4
pckA
